EC 1.1.1.54: allyl-alcohol dehydrogenase (BRENDA)
Synonyms: ADH1, allyl-ADH, NtRed-1
MetaCyc pathways: detoxification of reactive carbonyls in chloroplasts

Protein in Pseudomonas putida: studied in [Malone 1999]
Reaction and mechanism in Pseudomonas putida: allyl alcohol + NADP+ = acrolein + NADPH + H+ (3-methyl-2-buten-1-ol-dependent inducible activity) [Malone 1999]
Natural substrates and products in Pseudomonas putida: 3-methyl-2-buten-1-ol + NAD+ -> 3-methyl-2-buten-1-al + NADH (can use substrate as sole carbon source) [Malone 1999]
Substrates and products in Pseudomonas putida: (R)-(+)-perillyl alcohol + NADP+ <=> ? [Malone 1999]; 1-butanol + NADP+ <=> ? [Malone 1999]; 2-buten-1-ol + NADP+ <=> ? [Malone 1999]; 2-buten-2-ol + NADPH -> but-2-enal [Malone 1999]; 3-aminobenzyl alcohol + NADP+ <=> ? [Malone 1999]; 3-chloro-2-buten-1-ol + NADP+ -> 3-chloro-2-butenaldehyde + NADPH [Malone 1999]; 3-methyl-1-butanol + NADP+ <=> ? [Malone 1999]; 3-methyl-2-buten-1-ol + NAD+ -> 3-methyl-2-buten-1-al + NADH [Malone 1999]; 3-methyl-3-buten-1-ol + NADP+ <=> ? [Malone 1999]; benzyl alcohol + NADP+ <=> ? [Malone 1999]; cinnamyl alcohol + NADP+ -> cinnamyl aldehyde + NADPH [Malone 1999]
Cofactors in Pseudomonas putida: NAD+ (exhibits less than 5% of the activity with NADP+) [Malone 1999]
Metals and ions in Pseudomonas putida: is not sensitive against metal ion chelators [Malone 1999]
Inhibitors (-) in Pseudomonas putida: 3-methyl-2-buten-1-al (product inhibition, therefore the product must be removed via reaction with hydrazine during the enzyme assay) [Malone 1999]; dithiothreitol [Malone 1999]; EDTA (only at concentration of 100 mM 50% reduction) [Malone 1999]; N-ethylmaleimide [Malone 1999]
KM in Pseudomonas putida: 0.007 mM for benzyl alcohol [Malone 1999]; 0.007 mM for 3-chloro-2-buten-1-ol [Malone 1999]; 0.011 mM for 3-aminobenzyl alcohol [Malone 1999]; 0.012 mM for (R)-(+)-perillyl alcohol [Malone 1999]; 0.036 mM for cinnamyl alcohol [Malone 1999]; 0.04 mM for 3-methyl-2-buten-1-ol [Malone 1999]; 0.044 mM for 2-Buten-1-ol [Malone 1999]; 0.064 mM for NAD+ (with 3-methyl-2-buten-1-ol) [Malone 1999]; 0.118 mM for NAD+ (with benzyl alcohol) [Malone 1999]; 0.27 mM for 3-methyl-1-butanol [Malone 1999]; 1.1 mM for 1-butanol [Malone 1999]; 1.7 mM for 3-methyl-3-buten-1-ol [Malone 1999]
Specific activity in Pseudomonas putida: 0.05 µmol/min/mg (purified enzyme, substrate 1-butanol) [Malone 1999]; 0.08 µmol/min/mg (purified enzyme, substrate 3-methyl-3-buten-1-ol) [Malone 1999]; 0.2 µmol/min/mg (purified enzyme, substrate 3-methyl-1-butanol) [Malone 1999]; 3.7 µmol/min/mg (purified enzyme, substrate cinnamyl alcohol) [Malone 1999]; 4.6 µmol/min/mg (purified enzyme, substrate 2-buten-1-ol) [Malone 1999]; 7.7 µmol/min/mg (purified enzyme, substrate 3-methyl-2-buten-1-ol) [Malone 1999]; 8.8 µmol/min/mg (purified enzyme, substrate (R)-(+)-perillyl alcohol) [Malone 1999]; 16 µmol/min/mg (purified enzyme, substrate 3-chlor-2-buten-1-ol) [Malone 1999]; 19.3 µmol/min/mg (purified enzyme, in glycine buffer pH 9.4) [Malone 1999]; 22 µmol/min/mg (purified enzyme, substrate benzyl alcohol) [Malone 1999]; 38 µmol/min/mg (purified enzyme, substrate aromatic 3-aminobenzyl alcohol) [Malone 1999]; 38.8 µmol/min/mg (purified enzyme, in bis-Tris-propane-hydrazine buffer pH 9.4) [Malone 1999]
Subunits in Pseudomonas putida: tetramer (4 * 37700, SDS-PAGE) [Malone 1999]
Molecular weight in Pseudomonas putida: 37700 Da (4 * 37700, SDS-PAGE) [Malone 1999]; 151000 Da (gel filtration) [Malone 1999]
pH optimum in Pseudomonas putida: 5.4 (for reduction) [Malone 1999]; 10 (for oxidation) [Malone 1999]
pH stability in Pseudomonas putida: 9.4 (stability at pH 9.4, 25°C much higher than at reactions optimal pH of 10.0) [Malone 1999]
Storage in Pseudomonas putida: -70°C, 50-65% ethylene glycol (v/v), frozen in liquid nitrogen, stable for several month [Malone 1999]

Protein in Nicotiana tabacum: studied in [Hirata 2000]; DBR (Q9SLN8) [Matsushima 2008]
Natural substrates and products in Nicotiana tabacum: allyl alcohol + NADP+ <=> acrolein + NADPH [Hirata 2000]
Substrates and products in Nicotiana tabacum: (2S,4S)-carveol + NADP+ <=> (S)-carvone + NADPH [Hirata 2000]; (S)-carvone + NADPH <=> (2S,4S)-carveol + NADP+ [Hirata 2000]; allyl alcohol + NADP+ <=> acrolein + NADPH (specific for the (S)-isomer of secondary allylic alcohols, several stereomers tested for activity in both reaction directions) [Hirata 2000]; (R)-pulegone + NADP+ -> (1R,4R)-isomenthone + (1R,4S)-menthone + NADPH + H+ (recombinant enzyme; product: reaction is not stereospecific as with the native enzyme) [Matsushima 2008]; (R)-pulegone + NADP+ -> (1R,4R)-isomenthone + NADPH + H+ (native enzyme) [Matsushima 2008]; (S)-pulegone + NADP+ -> (1S,4S)-isomenthone + (1S,4R)-menthone + NADPH + H+ (recombinant enzyme) [Matsushima 2008]; allyl alcohol + NADP+ -> acrolein + NADPH + H+ [Matsushima 2008]; (R)-carvone, (S)-carvone, (1S,5S)-verbenone, (1R,5R)-verbenone, oxalacetic acid, and (2S,4S)-carveol do not serve as substrate [Matsushima 2008]
Cofactors in Nicotiana tabacum: NAD(P)H [Hirata 2000]; NADP+ (activity 4times greater than with NAD+) [Hirata 2000]; NADP+ [Matsushima 2008]
KM in Nicotiana tabacum: 0.025 mM for (R)-pulegone (native enzyme, pH 7.0, 35°C) [Matsushima 2008]; 1.4 mM for (R)-pulegone (recombinant enzyme, pH 7.0, 35°C) [Matsushima 2008]; 8.3 mM for (S)-pulegone (recombinant enzyme, pH 7.0, 35°C) [Matsushima 2008]
kcat in Nicotiana tabacum: 2.8 s-1 for (S)-pulegone (recombinant enzyme, pH 7.0, 35°C) [Matsushima 2008]; 3.3 s-1 for (R)-pulegone (recombinant enzyme, pH 7.0, 35°C) [Matsushima 2008]
Specific activity in Nicotiana tabacum: 0.11 µmol/min/mg [Hirata 2000]
Subunits in Nicotiana tabacum: dimer (2 * 37000, SDS-PAGE and amino acid sequence analysis) [Hirata 2000]; dimer (2 * 36300, SDS-PAGE, native mass by gel filtration) [Matsushima 2008]; dimer (2 * 38482, recombinant protein, MALDI TOF-MS, native mass by gel filtration) [Matsushima 2008]; dimer (2 * 38487, recombinant protein, calculated from the deduced amino acid sequence, native mass by gel filtration) [Matsushima 2008]
Molecular weight in Nicotiana tabacum: 37000 Da (2 * 37000, SDS-PAGE and amino acid sequence analysis) [Hirata 2000]; 74000 Da (gel filtration) [Hirata 2000, Matsushima 2008]; 36300 Da (2 * 36300, SDS-PAGE, native mass by gel filtration) [Matsushima 2008]; 38482 Da (2 * 38482, recombinant protein, MALDI TOF-MS, native mass by gel filtration) [Matsushima 2008]; 38487 Da (2 * 38487, recombinant protein, calculated from the deduced amino acid sequence, native mass by gel filtration) [Matsushima 2008]
pH optimum in Nicotiana tabacum: 7.4 (reduction of carbonyl group of (S)-carvone) [Hirata 2000]; 8 (dehydrogenation of (S)-carveol) [Hirata 2000]; 7 (assay pH) [Matsushima 2008]
Temperature optimum in Nicotiana tabacum: 35 °C (assay temperature) [Matsushima 2008]
Cloning in Nicotiana tabacum: sequence homology with other NADPH-dependent oxidoreductases from plants [Hirata 2000]; GST-fusion protein expressed in Escherichia coli BL21 [Matsushima 2008]
Purification in Nicotiana tabacum: native enzyme, recombinant enzyme purified using GST-tag [Matsushima 2008]
Names used in Nicotiana tabacum: allyl-ADH [Matsushima 2008]; NtRed-1 [Matsushima 2008]

Protein in Escherichia coli: studied in [Otsuka 1958]
Natural substrates and products in Escherichia coli: allyl alcohol + NADP+ <=> acrolein + NADPH [Otsuka 1958]
Substrates and products in Escherichia coli: 2,3-butylene glycol + NADP+ <=> ? [Otsuka 1958]; saturated primary alcohols + NADP+ <=> ? (i.e. ethyl alcohol, n-propyl alcohol, n-butyl acohol, isobutyl alcohol, propylene glycol) [Otsuka 1958]
Cofactors in Escherichia coli: NAD(P)H [Otsuka 1958]; NADP+ (specific for) [Otsuka 1958]
Metals and ions in Escherichia coli: is sensitive against metal ion chelators [Otsuka 1958]
Inhibitors (-) in Escherichia coli: cyanide [Otsuka 1958]; dipyridyl [Otsuka 1958]; EDTA [Otsuka 1958]; not: monoiodoacetate [Otsuka 1958]; p-chloromercuribenzoate (can be overcome by addition of gluthathione) [Otsuka 1958]
KM in Escherichia coli: 0.04 mM for NADP+ [Otsuka 1958]; 5 mM for allyl-alcohol [Otsuka 1958]
Specific activity in Escherichia coli: about 70,1 unit of enzyme activity defined as amount of enzyme which causes a change in optical density of 0.001 per minute [Otsuka 1958]
pH optimum in Escherichia coli: 7.7 (in Tris-buffer) [Otsuka 1958]
Purification in Escherichia coli: partial [Otsuka 1958]

Protein in Pseudomonas putida MB-1: studied in [Malone 1999]
Natural substrates and products in Pseudomonas putida MB-1: 3-methyl-2-buten-1-ol + NAD+ -> 3-methyl-2-buten-1-al + NADH (can use substrate as sole carbon source) [Malone 1999]
Substrates and products in Pseudomonas putida MB-1: 2-buten-2-ol + NADPH -> but-2-enal [Malone 1999]; 3-chloro-2-buten-1-ol + NADP+ -> 3-chloro-2-butenaldehyde + NADPH [Malone 1999]; 3-methyl-2-buten-1-ol + NAD+ -> 3-methyl-2-buten-1-al + NADH [Malone 1999]; cinnamyl alcohol + NADP+ -> cinnamyl aldehyde + NADPH [Malone 1999]

Protein in Saccharomyces cerevisiae: studied in [Zhu 2011]
Substrates and products in Saccharomyces cerevisiae: allyl alcohol + NADP+ -> acrolein + NADPH + H+ [Zhu 2011]
Variants in Saccharomyces cerevisiae: isoform ADH1 oxidizes allyl alcohol to toxic acrolein. Use of the reaction to isolate mutations in the ADH1 gene that lead to decreased ADH activity. These yeast may grow more slowly due to slower reduction of acetaldehyde and a higher NADH/NAD+ ratio, which should decrease the oxidation of allyl alcohol [Zhu 2011]
Names used in Saccharomyces cerevisiae: ADH1 [Zhu 2011]

Protein in Fusarium oxysporum: ADH1 (E3UTQ9) [Corrales Escobosa 2011]
Function in Fusarium oxysporum: physiological function (interruption of the coding region of the Adh1 gene causes resistance to allyl alcohol, deficiency in alcohol dehydrogenase activity, as well as alteration of different physiological parameters related to carbon and energy metabolism, including the ability to use ethanol as a carbon source under aerobic conditions, impaired growth under hypoxic conditions with glucose as the carbon source, and diminished production of ethanol in glucose-containing medium) [Corrales Escobosa 2011]
Names used in Fusarium oxysporum: ADH1 [Corrales Escobosa 2011]

References:
[Otsuka 1958] Otsuka, K. Triphosphopyridine nucleotide-allyl and -ethyl alcohol dehydrogenases from Escherichia coli (preliminary report) (1958), J. Gen. Appl. Microbiol., 4, 211-215.
[Hirata 2000] Hirata, T.; Tamura, Y.; Yokobatake, N.; Shimoda, K.; Ashida, Y. A 38 kDa allylic alcohol dehydrogenase from the cultured cells of Nicotiana tabacum (2000), Phytochemistry, 55, 297-303.
[Malone 1999] Malone, V.F.; Chastian, A.J.; Ohlsson, J.T.; Poneleit, L.S.; Nemecek-Marshall, M.; Fall, R. Characterization of a Pseudomonas putida allylic alcohol dehydrogenase induced by growth on 2-methyl-3-buten-2-ol (1999), Appl. Environ. Microbiol., 65, 2622-2630.
[Matsushima 2008] Matsushima, A.; Sato, Y.; Otsuka, M.; Watanabe, T.; Yamamoto, H.; Hirata, T. An enone reductase from Nicotiana tabacum: cDNA cloning, expression in Escherichia coli, and reduction of enones with the recombinant proteins (2008), Bioorg. Chem., 36, 23-28.
[Zhu 2011] Zhu, H.; Gonzalez, R.; Bobik, T.A. Coproduction of acetaldehyde and hydrogen during glucose fermentation by Escherichia coli (2011), Appl. Environ. Microbiol., 77, 6441-6450.
[Corrales Escobosa 2011] Corrales Escobosa, A.R.; Rangel Porras, R.A.; Meza Carmen, V.; Gonzalez Hernandez, G.A.; Torres Guzman, J.C.; Wrobel, K.; Wrobel, K.; Roncero, M.I.; Gutierrez Corona, J.F. Fusarium oxysporum Adh1 has dual fermentative and oxidative functions and is involved in fungal virulence in tomato plants (2011), Fungal Genet. Biol., 48, 886-895.